Pathway: oxidative phosphorylation
Organism: Drosophila melanogaster (Fruit fly)

Class: Energy metabolism

Member: Cytochrome c oxidase subunit 5A, mitochondrial, gene COX5A, UniProt Q94514
  Location: Mitochondrion inner membrane; Peripheral membrane protein; Matrix side
  Function: Component of the cytochrome c oxidase, the last enzyme in the mitochondrial electron transport chain which drives oxidative phosphorylation. The respiratory chain contains 3 multisubunit complexes succinate dehydrogenase (complex II, CII), ubiquinol-cytochrome c oxidoreductase (cytochrome b-c1 complex, complex III, CIII) and cytochrome c oxidase (complex IV, CIV), that cooperate to transfer electrons derived from NADH and succinate to molecular oxygen, creating an electrochemical gradient over the inner membrane that drives transmembrane transport and the ATP synthase. Cytochrome c oxidase is the component of the respiratory chain that catalyzes the reduction of oxygen to water. Electrons originating from reduced cytochrome c in the intermembrane space (IMS) are transferred via the dinuclear copper A center (CU(A)) of subunit 2 and heme A of subunit 1 to the active site in subunit 1, a binuclear center (BNC) formed by heme A3 and copper B (CU(B)). The BNC reduces molecular oxygen to 2 water molecules using 4 electrons from cytochrome c in the IMS and 4 protons from the mitochondrial matrix.
  Evidence for the pathway: by similarity
Member: Cytochrome c oxidase subunit 7A, mitochondrial, gene COX7A, UniProt Q9VHS2
  Location: Mitochondrion inner membrane; Single-pass membrane protein
  Function: Component of the cytochrome c oxidase, the last enzyme in the mitochondrial electron transport chain which drives oxidative phosphorylation. The respiratory chain contains 3 multisubunit complexes succinate dehydrogenase (complex II, CII), ubiquinol-cytochrome c oxidoreductase (cytochrome b-c1 complex, complex III, CIII) and cytochrome c oxidase (complex IV, CIV), that cooperate to transfer electrons derived from NADH and succinate to molecular oxygen, creating an electrochemical gradient over the inner membrane that drives transmembrane transport and the ATP synthase. Cytochrome c oxidase is the component of the respiratory chain that catalyzes the reduction of oxygen to water. Electrons originating from reduced cytochrome c in the intermembrane space (IMS) are transferred via the dinuclear copper A center (CU(A)) of subunit 2 and heme A of subunit 1 to the active site in subunit 1, a binuclear center (BNC) formed by heme A3 and copper B (CU(B)). The BNC reduces molecular oxygen to 2 water molecules using 4 electrons from cytochrome c in the IMS and 4 protons from the mitochondrial matrix.
  Evidence for the pathway: by similarity
Member: Cytochrome c oxidase subunit 1, gene mt:CoI, UniProt P00399, EC 7.1.1.9
  4 Fe(II)-[cytochrome c] + O2 + 8 H(+)(in) => 4 Fe(III)-[cytochrome c] + 2 H2O + 4 H(+)(out) [RHEA:11436]
  Cofactors: heme, Cu cation
  Location: Mitochondrion inner membrane; Multi-pass membrane protein
  Evidence for the pathway: by similarity
